Pathway: L-histidine degradation into L-glutamate
Organism: Pseudomonas putida (strain ATCC 47054 / DSM 6125 / CFBP 8728 / NCIMB 11950 / KT2440)

Class: Amino-acid degradation

Sub-pathway: N-formimidoyl-L-glutamate from L-histidine
Step 1 of 3: Histidine ammonia-lyase, gene hutH (PP_5032), UniProt Q88CZ7, EC 4.3.1.3
  L-histidine = trans-urocanate + NH4(+) [RHEA:21232]
  Location: Cytoplasm
  Evidence for the pathway: by sequence model
Step 2 of 3: Urocanate hydratase, gene hutU (PP_5033), UniProt Q88CZ6, EC 4.2.1.49
  4-imidazolone-5-propanoate = trans-urocanate + H2O [RHEA:13101]
  Cofactors: NAD(+)
  Location: Cytoplasm
  Evidence for the pathway: by sequence model
Step 3 of 3: Imidazolonepropionase, gene hutI (PP_5030), UniProt Q88CZ9, EC 3.5.2.7
  4-imidazolone-5-propanoate + H2O = N-formimidoyl-L-glutamate [RHEA:23660]
  Cofactors: Zn(2+), Fe(3+)
  Location: Cytoplasm
  Function: Catalyzes the hydrolytic cleavage of the carbon-nitrogen bond in imidazolone-5-propanoate to yield N-formimidoyl-L-glutamate. It is the third step in the universal histidine degradation pathway.
  Evidence for the pathway: by sequence model
